Reaction: 3,4-dihydroxybenzaldehyde = L-phenylalanine
Not balanced or not checked.

The same reaction in each source database:
- ModelSEED: L-Phenylalanine = Protocatechualdehyde

Names: R08435

Source identifiers: ModelSEED rxn12082
MetaNetX MNXR150265
